One subsystem of OptFlux repository model iLB1027, a genome-scale metabolic model of an organism that the file does not name: 5 reactions and 5 genes.
The model file names no subsystems; reactions are grouped by the subsystem or pathway that their identifiers have in BiGG, VMH, KEGG or MetaCyc, so a group may be only a fragment of its pathway.

1. Inorganic triphosphatase, EC 3.6.1.25
   Triphosphate + H2O => H+ + Diphosphate + Phosphate  (cytoplasm)
   Genes: G_309799

2. Inorganic diphosphatase, EC 3.6.1.1
   H2O + Diphosphate => H+ + 2 Phosphate  (peroxisome)
   Genes: G_306031

3. Malate:NAD+ oxidoreductase (decarboxylating), EC 1.1.1.38, 1.1.1.39
   NAD+ + L-Malate => Pyruvate + NADH + CO2  (mitochondrion)
   Genes: G_301347

4. malate synthase, glyoxysomal, EC 2.3.3.9
   Glyoxylate + H2O + Acetyl-CoA => H+ + L-Malate + CoA  (peroxisome)
   Genes: G_311995

5. Malate:NADP oxidoreductase (decarboxylating), EC 1.1.1.40
   NADP+ + L-Malate => Pyruvate + NADPH + CO2  (mitochondrion)
   Genes: G_308042

Subsystem: Anaplerotic Reactions